Reaction: GDP + H(+) + a beta-D-GlcNAc-(1->2)-alpha-D-Man-(1->3)-[beta-D-GlcNAc-(1->2)-alpha-D-Man-(1->6)]-[beta-D-Xyl-(1->2)]-beta-D-Man-(1->4)-beta-D-GlcNAc-(1->4)-[alpha-L-Fuc-(1->3)]-beta-D-GlcNAc}-N-Asn-[protein] = GDP-beta-L-fucose + a beta-D-GlcNAc-(1->2)-alpha-D-Man-(1->3)-[beta-D-GlcNAc-(1->2)-alpha-D-Man-(1->6)]-[beta-D-Xyl-(1->2)]-beta-D-Man-(1->4)-beta-D-GlcNAc-(1->4)-beta-D-GlcNAc}-N-Asn-[protein]
Mass and charge balanced.

The same reaction in each source database:
- MetaCyc: GDP-beta-L-fucose + a beta-D-GlcNAc-(1->2)-alpha-D-Man-(1->3)-[beta-D-GlcNAc-(1->2)-alpha-D-Man-(1->6)]-[beta-D-Xyl-(1->2)]-beta-D-Man-(1->4)-beta-D-GlcNAc-(1->4)-beta-D-GlcNAc}-N-Asn-[protein] => a beta-D-GlcNAc-(1->2)-alpha-D-Man-(1->3)-[beta-D-GlcNAc-(1->2)-alpha-D-Man-(1->6)]-[beta-D-Xyl-(1->2)]-beta-D-Man-(1->4)-beta-D-GlcNAc-(1->4)-[alpha-L-Fuc-(1->3)]-beta-D-GlcNAc}-N-Asn-[protein] + H+ + GDP
- ModelSEED: GDP-beta-L-fucose + GnGnX-GP = GDP + N4-N-ACETYL-BETA-D-GLUCOSAMINYL-XF

Names: glycoprotein 3-alpha-L-fucosyltransferase
EC numbers: 2.4.1.214 (glycoprotein 3-alpha-L-fucosyltransferase)
Source identifiers: MetaCyc RXN-19009, ModelSEED rxn42353
MetaNetX MNXR164150
